MNXR159966: O-antigen group O:44 polymerase yielding a very long O antigen chain length (100 repeat units)

Reaction: Periplasmic O antigen group O:44 polysaccharide with a very long chain length (100 repeat units) + 99 undecaprenyl diphosphate = 100 Periplasmic O antigen group O:44 repeat unit on undecaprenyl diphosphate carrier
Not balanced or not checked.
Compounds:
- Periplasmic O antigen group O:44 polysaccharide with a very long chain length (100 repeat units) (MNXM1092345; biggM:OA44_VL)
- undecaprenyl diphosphate (MNXM1364680; chebi:53042), C55H92O7P2, charge 0, SMILES CC(C)=CCCC(C)=CCCC(C)=CCCC(C)=CCCC(C)=CCCC(C)=CCCC(C)=CCCC(C)=CCCC(C)=CCCC(C)=CCCC(C)=CCOP(=O)(O)OP(=O)(O)O
- Periplasmic O antigen group O:44 repeat unit on undecaprenyl diphosphate carrier (MNXM1094371; biggM:udcdpglcnac_a1_3_gal_b1_3_glcnac_a1_4_glc_a1_6_glc)

The same reaction in each source database:
- BiGG OA44PVL (O-antigen group O:44 polymerase yielding a very long O antigen chain length (100 repeat units)): 99 Undecaprenyl diphosphate + Periplasmic O antigen group O:44 polysaccharide with a very long chain length (100 repeat units) = 100 Periplasmic O antigen group O:44 repeat unit on undecaprenyl diphosphate carrier
